Hydrogen sulfide biosynthesis in Geobacillus kaustophilus (strain HTA426)

Class: Sulfur metabolism

Sub-pathway: sulfite from sulfate
Member: Adenosine 5'-phosphosulfate reductase, gene cysH (GK0416), UniProt Q5L2X9, EC 1.8.4.10
  [thioredoxin]-disulfide + sulfite + AMP + 2 H(+) = adenosine 5'-phosphosulfate + [thioredoxin]-dithiol [RHEA:21976]
  Cofactors: [4Fe-4S] cluster
  Location: Cytoplasm
  Evidence for the pathway: by sequence model
Step 1 of 3: Sulfate adenylyltransferase, gene sat (GK0415), UniProt Q5L2Y0, EC 2.7.7.4
  sulfate + ATP + H(+) = adenosine 5'-phosphosulfate + diphosphate [RHEA:18133]
  Evidence for the pathway: by sequence model

Sub-pathway: hydrogen sulfide from sulfite (NADPH route)
Step 1 of 1: Sulfite reductase [NADPH] hemoprotein beta-component, gene cysI (GK1410), UniProt Q5L041, EC 1.8.1.2
  hydrogen sulfide + 3 NADP(+) + 3 H2O = sulfite + 3 NADPH + 4 H(+) [RHEA:13801]
  Cofactors: siroheme, [4Fe-4S] cluster
  Evidence for the pathway: by sequence model
